Protein: Hdgf (heparin binding growth factor)
Organism: Mus musculus
Source: PhosphoSitePlus regulatory sites
Protein type: Cytokine; Transcription regulation
UniProt: P51859

Modified sites with a known effect (1):
- S165 phosphorylation: AGDVLEDsPKRPKES | function: protein processing; intracellular localization | note: positively regulates HDGF secretion by inhibiting its N-terminal truncation | PMID 21087088
